Pathway figure: Relationship between Bas1p binding and metabolic pathways concerned with histidine and adenine biosynthesis and one-carbon metabolism
Paper: Global Analysis of the Relationship between the Binding of the Bas1p Transcription Factor and Meiosis-Specific Double-Strand DNA Breaks in Saccharomyces cerevisiae . Piotr A. Mieczkowski, et al. Mol Cell Biol. 2006 Feb;26(3):1014-1027. PMC1347019, FIG. 3
Automatic matches of the figure's words to Homo sapiens gene names (unchecked): MFAP1, S100A6, WAS, IL2RG, CD40LG, BRAP, HTN3, NT5C2

Caption: Relationship between Bas1p binding and metabolic pathways concerned with histidine and adenine biosynthesis and one-carbon metabolism. This diagram is an extension of Fig.7 of reference . Genes identified in our study as binding Bas1p in the promoter regions are shown in red. The abbreviations in the adenine biosynthetic pathway are as follows: PRPP, 5-phosphoribosyl diphosphate; PRA, 5-phosphorybosylamine; GAR, 5′-phosphoribosylglycinamide; FGAR, 5′-phosphoribosyl-N′-formylglycinamide; FGAM, 5′-phosphoribosyl-N′-formylglycinamide; AIR, 1-(5′-phosphoribosyl)-5-aminoimidazole; CAIR, 1-(5′-phosphoribosyl)-5-aminoimidazole-4-carboxylate; SAICAR, 1-(5′-phosphoribosyl)-4-(N-succinocarboxyamido)-5-aminoimidasole; AICAR, 5-amino-1-(5′-phosphoribosyl)-imidazole-4-carboxyamide; FAICAR, 5-formamido-1-(5′-phosphoribosyl)-imidazole 4-carboxyamide; THF, tetrahydrofolate.
